Physiome JSim model: BronchTwoAlv_0

MODEL NUMBER: MODEL NUMBER: 0337 MODEL NAME: BronchTwoAlv SHORT DESCRIPTION: This model represents a bifurcating bronchiole with two compliant alveolar compartments. The resistance to air flow is represented by resistors, and the compliance is repsented by a capacitor. It compares this model to Lutchen's model. Ptp = F1*R1 + F2*R2 + (V2-V20)/Com2 + Pref; Ptp = F1*R1 + F3*R3 + (V3-V30)/Com3 + Pref; FIGURE:
V2 Com2 | F2 R2 P2 || || |------/\/\/\/\----o----||-------||| Pref | || || Ptp R1 P1 | | ------/\/\/\/\-----o------o F1 | | | | | || || Com1 --- |------/\/\/\/\----o----||-------||| Pref V1 --- F3 R2 P3 || || | Com3 | | V3 ----- --- - Pref
DETAILED DESCRIPTION: This model represents a bifurcating bronchiole with two alveoli. This model is driven by external forcing pressure (Ptp) as with positive pressure ventilation. There is no exchange between alveoli and blood, and the fluid (air) is assumed to be incompressible. The pressure fluctuation at the mouth has a range of 5 mmHg to 9 mmHg. It includes a comparison with Lutchen's model for two cases: Case 1 and Case 6sine.
Case 1 is for normal alveolar compartments that have synchronized flows and volume changes, and uses the exponential pressure forcing function used in Lutchen's model.Case 6sine is for obstructive lung disease affecting only one alveolar compartment,and uses a sinusoidal pressure forcing function.
KEY WORDS: lung compliance resistance RC circuit lung mechanics airflow in trachea tidal volume positive pressure ventilation
REFERENCES: M.G. Levitsky, Pulmonary Physiology, Sixth Edition, McGraw Hill, 2003.
REVISION HISTORY: Original Author: Feng Gao Date: 10/18/08
JSim SOFTWARE COPYRIGHT AND REQUEST FOR ACKNOWLEDGMENT OF USE:
JSim software was developed with support from NIH grants HL088516, and HL073598. Please cite these grants in any publication for which this software is used and send one reprint of published abstracts or articles to the address given below. Academic use is unrestricted. Software may be copied so long as this copyright notice is included.
Contact Information:
The National Simulation Resource, Director J. B. Bassingthwaighte, Department of Bioengineering, University of Washington, Seattle, WA 98195-5061


Rules and equations
- d(V2)/dt = F2
- d(V3)/dt = F3
- P2 = Pref + (V2 - V20) / Com2
- P3 = Pref + (V3 - V30) / Com3
- inspiration = cycle * 0.333333
- expiration = cycle * 0.666667
- tauR = tauF * 0.5
- Ptp = {{P0 + A * (1 - exp(tmod / tauR * (-1))) if tmod = inspiration or tmod < inspiration; otherwise P0 + A * exp((inspiration - tmod) / tauF)} if chosen < 1.5; otherwise P0 + A * (1 - cos(f * time * 6.28319))}
- tmod = rem(time, cycle)
- chosen = choose
- f = 1 / cycle
- V1 = Com1 * (P1 - Pref) + VD
- 0 = Ptp - P1 - F1 * R1
- 0 = P1 - P2 - F2 * R2
- 0 = P1 - P3 - F3 * R3
- 0 = F1 - (F2 + F3)

Parameters
VD = 0.15 litre; V20 = 1.5 litre; A = 4 cmH2O; P1 cmH2O; P0 = 5 cmH2O; V3 litre; V2 litre; tauF = 0.22 second; Com3 = 0.105 L/cmH2O; Com2 = 0.105 L/cmH2O; Com1 = 0.001 L/cmH2O; Pref = 5 cmH2O
F3 L/sec; F2 L/sec; F1 L/sec; R3 = 1.08 cmH2O*s/L; R2 = 1.08 cmH2O*s/L; R1 = 1.36 cmH2O*s/L; choose = 1; cycle = 4 second; V30 = 1.5 litre

Initial assignments
- V3 = V30
- V2 = V20